EC 2.7.7.6: DNA-directed RNA polymerase (part 1 of 4)

Reaction catalysed:
- RNA(n) + a ribonucleoside 5'-triphosphate = RNA(n+1) + diphosphate
Other names: DNA-dependent RNA polymerase; RNA nucleotidyltransferase (DNA-directed); RNA polymerase I; RNA polymerase II; RNA polymerase III
Comments:
- Catalyzes DNA-template-directed extension of the 3'-end of an RNA strand by one nucleotide at a time.
- Can initiate a chain de novo.
- In eukaryotes three forms of the enzyme have been distinguished on the basis of sensitivity of alpha-amanitin, and the type of RNA synthesized.
- See also EC 2.7.7.19 and EC 2.7.7.48.
Class: Transferases (EC 2.-.-.-) > Transferring phosphorus-containing groups (EC 2.7.-.-) > Nucleotidyltransferases (EC 2.7.7.-)
Rhea reactions: RNA(n) + a ribonucleoside 5'-triphosphate = RNA(n+1) + diphosphate (RHEA:21248)
Cofactors recorded on its proteins: Zn(2+) (1116), Mg(2+) (870), [3Fe-4S] cluster (16), Mn(2+) (1), a divalent metal cation (1)

Swiss-Prot proteins (3980 in 1170 organisms):
- Acanthamoeba polyphaga mimivirus (APMV): RPO1 (Q7T6X5), RPO2 (Q7T6X7), MIMI_L235 (Q5UPX7), MIMI_R209 (Q5UQ32), MIMI_L376 (Q5UQW1), MIMI_R470 (Q5UQD9)
- Acaryochloris marina (strain MBIC 11017): rpoC1 (B0C2D1), rpoC2 (B0C385), rpoZ (B0C118)
- Acetivibrio thermocellus (strain ATCC 27405 / DSM 1237 / JCM 9322 / NBRC 103400 / NCIMB 10682 / NRRL B-4536 / VPI 7372) (Clostridium thermocellum): rpoA (A3DJK1), rpoB (A3DIZ4), rpoC (A3DIZ5)
- Acholeplasma laidlawii (strain PG-8A): rpoB (A9NEL7), rpoC (A9NEL8)
- Acidiphilium cryptum (strain JF-5): rpoA (A5FZU1), rpoB (A5FZX1), rpoC (A5FZX0), rpoZ (A5FVX2)
- Acidithiobacillus ferrooxidans (strain ATCC 23270 / DSM 14882 / CIP 104768 / NCIMB 8455) (Ferrobacillus ferrooxidans (strain ATCC 23270)): rpoB (B7J460), rpoZ (B7J583)
- Acidithiobacillus ferrooxidans (strain ATCC 53993 / BNL-5-31) (Leptospirillum ferrooxidans (ATCC 53993)): rpoB (B5ELX2), rpoZ (B5EN39)
- Acidothermus cellulolyticus (strain ATCC 43068 / DSM 8971 / 11B): rpoA (A0LRP8), rpoB (A0LRL3), rpoC (A0LRL4), rpoZ (A0LUF4)
- Acidovorax ebreus (strain TPSY) (Diaphorobacter sp. (strain TPSY)): rpoA (B9MBW2), rpoB (B9MH47), rpoC (B9MH46), rpoZ (B9MEK5)
- Acidovorax sp. (strain JS42): rpoA (A1W333), rpoB (A1WCM9), rpoC (A1WCM8), rpoZ (A1W4L3)
- Acinetobacter baumannii (strain AB0057): rpoA (B7IA14), rpoB (B7I360), rpoZ (B7IAU2)
- Acinetobacter baumannii (strain AB307-0294): rpoA (B7GW27), rpoB (B7H1J8), rpoZ (B7GVQ9)
- Acinetobacter baumannii (strain ACICU): rpoA (B2HZ83), rpoB (B2I1Z1), rpoC (B2I1Z2), rpoZ (B2HZW5)
- Acinetobacter baumannii (strain ATCC 17978 / DSM 105126 / CIP 53.77 / LMG 1025 / NCDC KC755 / 5377): rpoA (A3M959), rpoB (A3M1G3), rpoC (A3M1G4), rpoZ (A3M9H4)
- Acinetobacter baumannii (strain AYE): rpoA (B0V6U7), rpoB (B0VDI0), rpoC (B0VDH9), rpoZ (B0V8M2)
- Acinetobacter baumannii (strain SDF): rpoA (B0VQU3), rpoB (B0VLZ6), rpoC (B0VLZ5), rpoZ (B0VQ51)
- Acinetobacter baylyi (strain ATCC 33305 / BD413 / ADP1): rpoA (Q6F7T7), rpoB (Q6FF90), rpoC (Q6FF89), rpoZ (Q6F7G9)
- Acorus calamus (Sweet flag): rpoA (Q3V502), rpoB (Q3V542), rpoC1 (Q3V543), rpoC2 (Q3V544)
- Acorus calamus var. americanus (American sweet flag) (Acorus americanus): rpoB (A9LYH7), rpoC1 (A9LYH6)
- Acorus gramineus (Dwarf sweet flag): rpoA (Q5QA74), rpoB (Q5QA72), rpoC1 (Q5QA71)
- Actinobacillus pleuropneumoniae serotype 3 (strain JL03): rpoB (B0BSF5), rpoC (B0BSF6), rpoZ (B0BSZ8)
- Actinobacillus pleuropneumoniae serotype 5b (strain L20): rpoA (A3N382), rpoB (A3N325), rpoC (A3N326), rpoZ (A3N3C2)
- Actinobacillus pleuropneumoniae serotype 7 (strain AP76): rpoC (B3GYV5), rpoZ (B3GZ78)
- Actinobacillus succinogenes (strain ATCC 55618 / DSM 22257 / CCUG 43843 / 130Z): rpoA (A6VLL3), rpoB (A6VKC5), rpoC (A6VKC4), rpoZ (A6VN44)
- Adiantum capillus-veneris (Maidenhair fern): rpoA (Q85FJ1), rpoB (Q85FM7), rpoC1 (Q85FM8), rpoC2 (Q85FM9)
- Aegilops comosa (Goatgrass): rpoA (Q7GED9)
- Aegilops speltoides (Goatgrass) (Triticum speltoides): rpoA (P92892)
- Aegilops tauschii (Tausch's goatgrass) (Aegilops squarrosa): rpoA (P92429)
- Aegilops uniaristata (Goatgrass): rpoA (Q8MAJ0)
- Aeromonas hydrophila subsp. hydrophila (strain ATCC 7966 / DSM 30187 / BCRC 13018 / CCUG 14551 / JCM 1027 / KCTC 2358 / NCIMB 9240 / NCTC 8049): rpoA (A0KF45), rpoB (A0KQA5), rpoC (A0KQA4), rpoZ (A0KR23)
- Aeromonas salmonicida (strain A449): rpoA (A4SSY1), rpoB (A4SHU9), rpoC (A4SHV0), rpoZ (A4SH73)
- Aeropyrum pernix (strain ATCC 700893 / DSM 11879 / JCM 9820 / NBRC 100138 / K1): rpo10 (Q9YB47), rpo11 (Q9YEZ1), rpo1C (Q9YAU2), rpo3 (Q9YB53), rpo5 (Q9YAT3), rpo6 (Q9YDJ9)
- Aethionema cordifolium (Lebanon stonecress): rpoA (A4QJE7), rpoB (A4QJA7), rpoC1 (A4QJA6), rpoC2 (A4QJA5)
- Aethionema grandiflorum (Persian stone-cress): rpoA (A4QJN1), rpoB (A4QJJ1), rpoC1 (A4QJJ0), rpoC2 (A4QJI9)
- Afipia carboxidovorans (strain ATCC 49405 / DSM 1227 / KCTC 32145 / OM5) (Oligotropha carboxidovorans): rpoA (B6JEY9), rpoC (B6JES1), rpoZ (B6JGF6)
- African swine fever virus (isolate Pig/Kenya/KEN-50/1950) (ASFV): Ken-111 (P0C989), Ken-065 (P0C8K2)
- African swine fever virus (isolate Tick/Malawi/Lil 20-1/1983) (ASFV): Mal-107 (Q65215), Mal-061 (P0C8K3)
- African swine fever virus (isolate Tick/South Africa/Pretoriuskop Pr4/1996) (ASFV): Pret-111 (P0C987), Pret-065 (P0C8K4)
- African swine fever virus (isolate Warthog/Namibia/Wart80/1980) (ASFV): War-109 (P0C988), War-063 (P0C8K5)
- African swine fever virus (strain Badajoz 1971 Vero-adapted) (Ba71V) (ASFV): Ba71V-99 (P42486), Ba71V-053 (P42487)
- Agaricus bitorquis (Pavement mushroom) (Psalliota bitorquis): P33539
- Agathobacter rectalis (strain ATCC 33656 / DSM 3377 / JCM 17463 / KCTC 5835 / VPI 0990) (Eubacterium rectale): rpoZ (C4Z9X7)
- Agrobacterium fabrum (strain C58 / ATCC 33970) (Agrobacterium tumefaciens (strain C58)): rpoA (P0A4E3), rpoB (Q8UE08), rpoC (Q8UE09), rpoZ (Q8UGK8)
- Agrobacterium tumefaciens: rpoA (P0A4E4)
- Agropyron cristatum (Crested wheatgrass) (Bromus cristatus): rpoA (P92209)
- Agrostis stolonifera (Creeping bentgrass): rpoA (A1EA40), rpoB (A1E9Z8), rpoC1 (A1E9Z9), rpoC2 (A1EA00)
- Akkermansia muciniphila (strain ATCC BAA-835 / DSM 22959 / JCM 33894 / BCRC 81048 / CCUG 64013 / CIP 107961 / Muc): rpoC (B2UQY1)
- Albidiferax ferrireducens (strain ATCC BAA-621 / DSM 15236 / T118) (Rhodoferax ferrireducens): rpoA (Q21QP9), rpoB (Q21SF7), rpoC (Q21SF8), rpoZ (Q21TP6)
- Alcanivorax borkumensis (strain ATCC 700651 / DSM 11573 / NCIMB 13689 / SK2): rpoA (Q0VSH8), rpoB (Q0VSM2), rpoC (Q0VSM1), rpoZ (Q0VT95)
- Aliarcobacter butzleri (strain RM4018) (Arcobacter butzleri): rpoA (A8ETK6), rpoB (A8EVZ4), rpoC (A8EVZ3)
- Aliivibrio fischeri (strain ATCC 700601 / ES114) (Vibrio fischeri): rpoA (Q5E889), rpoB (Q5E238), rpoC (Q5E239), rpoZ (Q5E8P6)
- Aliivibrio fischeri (strain MJ11) (Vibrio fischeri): rpoA (B5FGE1), rpoB (B5FC88), rpoZ (B5FFD6)
- Aliivibrio salmonicida (strain LFI1238) (Vibrio salmonicida (strain LFI1238)): rpoA (B6EPU9), rpoB (B6ENR3), rpoZ (B6EPJ3)
- Alkalilimnicola ehrlichii (strain ATCC BAA-1101 / DSM 17681 / MLHE-1): rpoA (Q0ABF0), rpoB (Q0ABI2), rpoC (Q0ABI1), rpoZ (Q0A5V4)
- Alkaliphilus metalliredigens (strain QYMF): rpoA (A6TWF3), rpoB (A6TWJ0), rpoC (A6TWI9), rpoZ (A6TRX1)
- Alkaliphilus oremlandii (strain OhILAs) (Clostridium oremlandii (strain OhILAs)): rpoA (A8MLG9), rpoB (A8MLD2), rpoC (A8MLD3), rpoZ (A8MH81)
- Alteromonas mediterranea (strain DSM 17117 / CIP 110805 / LMG 28347 / Deep ecotype): rpoZ (B4S2X2)
- Amborella trichopoda: rpoA (P60314), rpoB (P60282), rpoC1 (P60287), rpoC2 (P60289)
- Amoebophilus asiaticus (strain 5a2): rpoC (B3ETY9)
- Amycolatopsis mediterranei (strain S699) (Nocardia mediterranei): rpoB (Q9L637)
- Anaeromyxobacter dehalogenans (strain 2CP-C): rpoA (Q2IJ57), rpoB (Q2II86), rpoC (Q2II85), rpoZ (Q2IFJ5)
- Anaeromyxobacter dehalogenans (strain ATCC BAA-258 / DSM 21875 / 2CP-1): rpoA (B8J887), rpoB (B8JB70), rpoZ (B8J6T5)
- Anaeromyxobacter sp. (strain Fw109-5): rpoA (A7HBP5), rpoB (A7HCH7), rpoC (A7HCH6), rpoZ (A7HGP4)
- Anaeromyxobacter sp. (strain K): rpoA (B4UBC6), rpoB (B4UDT2), rpoC (B4UDT1), rpoZ (B4UD71)
- Anaplasma marginale (strain Florida): rpoB (Q8KWX4), rpoC (B9KHW2), rpoZ (B9KI83)
- Anaplasma marginale (strain St. Maries): rpoA (Q5PA81), rpoB (Q5PBG4), rpoC (Q5PBG3), rpoZ (Q5PB40)
- Anaplasma phagocytophilum (Ehrlichia phagocytophila): rpoB (Q9AIU3)
- Anaplasma phagocytophilum (strain HZ): rpoA (Q2GL36), rpoB (Q2GJ68), rpoC (Q2GJ69), rpoZ (Q2GKJ2)
- Aneura mirabilis (Parasitic liverwort) (Cryptothallus mirabilis): rpoC1 (B0YPL9), rpoC2 (B0YPM0)
- Angiopteris evecta (Mule's foot fern) (Polypodium evectum): rpoA (A2T365), rpoB (A2T324), rpoC1 (A2T323), rpoC2 (A2T322)
- Anoxybacillus flavithermus (strain DSM 21510 / WK1): rpoY (B7GIB5)
- Anthoceros angustus (Hornwort) (Anthoceros formosae): rpoA (Q85A01), rpoB (Q85BW1), rpoC1 (Q85CL6), rpoC2 (Q85C71)
- Aquifex aeolicus (strain VF5): rpoA (O66483), rpoB (O67762), rpoC (O67763), rpoZ (O66570)
- Aquifex pyrophilus: rpoB (Q9X6Y1), rpoC (Q9X6Y2)
- Arabidopsis thaliana (Mouse-ear cress): NRPA1 (Q9SVY0), NRPA2 (F4I366), NRPB1 (P18616), NRPB2 (P38420), NRPC1 (F4JXF9), NRPC2 (F4KD38), NRPD1 (Q9LQ02), NRPD2 (Q9LK40), NRPE1 (Q5D869), NRPD2b (Q9LV32), rpoA (P56762), rpoB (P50546), rpoC1 (P56763), rpoC2 (P56764), RPOT1 (P92969), RPOT2 (Q9LFV6), RPOT3 (O24600)
- Arabis hirsuta (Hairy rock-cress) (Turritis hirsuta): rpoA (A4QK50), rpoB (A4QK10), rpoC1 (A4QK09), rpoC2 (A4QK08)
- Archaeoglobus fulgidus (strain ATCC 49558 / DSM 4304 / JCM 9628 / NBRC 100126 / VC-16): rpo10 (O29135), rpo11 (O30032), rpo12 (O30180), rpo1C (O28390), rpo2C (O28392), rpo3 (O28002), rpo5 (O28394), rpo6 (O29134)
- Aromatoleum aromaticum (strain DSM 19018 / LMG 30748 / EbN1) (Azoarcus sp. (strain EbN1)): rpoA (Q5P307), rpoB (Q5P339), rpoC (Q5P338), rpoZ (Q5P3L9)
- Arthrobacter sp. (strain FB24): rpoA (A0JZ49), rpoB (A0JZ93), rpoC (A0JZ92)
- Aster yellows witches'-broom phytoplasma (strain AYWB): rpoA (Q2NIY1), rpoB (Q2NJ15), rpoC (Q2NJ16)
- Atropa belladonna (Belladonna) (Deadly nightshade): rpoA (Q8S8V9), rpoB (Q8S8X9), rpoC1 (Q8S8Y0), rpoC2 (Q8S8Y1)
- Australopyrum velutinum (Mountain wheat-grass) (Agropyron velutinum): rpoA (P93993)
- Autographa californica nuclear polyhedrosis virus (AcMNPV): LEF-8 (P41452)
- Azoarcus olearius: rpoA (A1KB01), rpoB (A1KB34), rpoC (A1KB33), rpoZ (A1KCL2)
- Azobacteroides pseudotrichonymphae genomovar. CFP2: rpoC (B6YPZ6)
- Azorhizobium caulinodans (strain ATCC 43989 / DSM 5975 / JCM 20966 / LMG 6465 / NBRC 14845 / NCIMB 13405 / ORS 571): rpoA (A8IAN5), rpoB (A8HTY8), rpoC (A8HTZ1), rpoZ (A8I0F9)
- Azotobacter vinelandii (strain DJ / ATCC BAA-1303): rpoB (C1DKK5), rpoZ (C1DI45)
- Bacillus anthracis: rpoA (Q81VQ4), rpoB (Q81VT8), rpoC (P77819), rpoY (Q81MQ7), rpoZ (Q81WG8)
- Bacillus anthracis (strain A0248): rpoB (C3P9P7), rpoY (C3P6Y3), rpoZ (C3P641)
- Bacillus anthracis (strain CDC 684 / NRRL 3495): rpoB (C3LJ74), rpoY (C3LI42), rpoZ (C3L757)
- Bacillus cereus (strain 03BB102): rpoB (C1ET31), rpoY (C1EPZ0), rpoZ (C1EP94)
- Bacillus cereus (strain AH187): rpoB (B7HQT6), rpoY (B7HMU7), rpoZ (B7HLK3)
- Bacillus cereus (strain AH820): rpoY (B7JKV0), rpoZ (B7JJV7)
- Bacillus cereus (strain ATCC 10987 / NRS 248): rpoA (Q73F69), rpoB (Q73FA4), rpoC (Q73FA3), rpoY (Q731Z0)
- Bacillus cereus (strain ATCC 14579 / DSM 31 / CCUG 7414 / JCM 2152 / NBRC 15305 / NCIMB 9373 / NCTC 2599 / NRRL B-3711): rpoA (Q81J18), rpoB (Q81J48), rpoC (Q81J47), rpoY (Q819K0), rpoZ (Q819T7)
- Bacillus cereus (strain B4264): rpoB (B7HJ40), rpoY (B7H6W3), rpoZ (B7H6K7)
- Bacillus cereus (strain G9842): rpoB (B7IT11), rpoY (B7IVL3), rpoZ (B7IUM9)
- Bacillus cereus (strain Q1): rpoB (B9IZI6), rpoY (B9IW56), rpoZ (B9IVU6)
- Bacillus cereus (strain ZK / E33L): rpoA (Q63H64), rpoB (Q63H98), rpoC (Q63H97), rpoY (Q635V2), rpoZ (Q636F6)
- Bacillus cytotoxicus (strain DSM 22905 / CIP 110041 / 391-98 / NVH 391-98): rpoA (A7GK47), rpoC (A7GK13), rpoY (A7GS04), rpoZ (A7GRK0)
- Bacillus licheniformis (strain ATCC 14580 / DSM 13 / JCM 2505 / CCUG 7422 / NBRC 12200 / NCIMB 9375 / NCTC 10341 / NRRL NRS-1264 / Gibson 46): rpoA (Q65P79), rpoB (Q65PB5), rpoC (Q65PB4), rpoY (Q65K49), rpoZ (Q65JS9)
- Bacillus mycoides (strain KBAB4) (Bacillus weihenstephanensis): rpoB (A9VP69), rpoC (A9VP70), rpoY (A9VUD8), rpoZ (A9VTA8)
- Bacillus phage SPbeta (Bacillus phage SPBc2) (Bacteriophage SP-beta): yonO (O64076)
- Bacillus pumilus (strain SAFR-032): rpoA (A8F9B2), rpoB (A8F976), rpoC (A8F977), rpoY (A8FCR6), rpoZ (A8FD34)
- Bacillus subtilis (strain 168): rpoA (P20429), rpoB (P37870), rpoC (P37871), rpoY (O31718), rpoZ (O35011), yonO (O31945)
- Bacillus thuringiensis (strain Al Hakam): rpoA (A0R8K6), rpoB (A0R8H2), rpoC (A0R8H3), rpoY (A0RHY8), rpoZ (A0RHP3)
- Bacillus thuringiensis subsp. konkukian (strain 97-27): rpoA (Q6HPN2), rpoB (Q6HPR6), rpoC (Q6HPR5), rpoY (Q6HEI9), rpoZ (Q6HEU5)
- Bacillus velezensis (strain DSM 23117 / BGSC 10A6 / LMG 26770 / FZB42) (Bacillus amyloliquefaciens subsp. plantarum): rpoA (A7Z0R5), rpoB (A7Z0M9), rpoC (A7Z0N0), rpoY (A7Z465), rpoZ (A7Z4I9)
- Bacteroides fragilis (strain ATCC 25285 / DSM 2151 / CCUG 4856 / JCM 11019 / LMG 10263 / NCTC 9343 / Onslow / VPI 2553 / EN-2): rpoA (Q5L8D6), rpoB (Q5L897), rpoC (Q5L898)
- Bacteroides fragilis (strain YCH46): rpoA (Q64NN5), rpoB (Q64NJ7), rpoC (Q64NJ8)
- Bacteroides thetaiotaomicron (strain ATCC 29148 / DSM 2079 / JCM 5827 / CCUG 10774 / NCTC 10582 / VPI-5482 / E50): rpoA (Q8A4A2), rpoB (Q8A469), rpoC (Q8A470)
- Barbarea verna (Land cress) (Erysimum vernum): rpoA (A4QKD7), rpoB (A4QK97), rpoC1 (A4QK96), rpoC2 (A4QK95)
- Bartonella bacilliformis (strain ATCC 35685 / KC583 / Herrer 020/F12,63): rpoA (A1USR8), rpoB (A1USC8), rpoC (A1USC9), rpoZ (A1US30)
- Bartonella henselae (strain ATCC 49882 / DSM 28221 / CCUG 30454 / Houston 1) (Rochalimaea henselae): rpoA (Q9FDC7), rpoB (Q9KJG4), rpoC (Q6G3X4), rpoZ (Q6G465)
- Bartonella quintana (strain Toulouse) (Rochalimaea quintana): rpoA (Q6FZE6), rpoB (Q9KJM5), rpoC (Q6FZM0), rpoZ (Q6G088)
- Bartonella tribocorum (strain DSM 28219 / CCUG 45778 / CIP 105476 / IBS 506): rpoA (A9IVZ5), rpoB (A9ISG1), rpoC (A9ISG4), rpoZ (A9IRL2)
- Baumannia cicadellinicola subsp. Homalodisca coagulata: rpoA (Q1LTB3), rpoB (Q1LSX7), rpoC (Q1LSX6), rpoZ (Q1LTY2)
- Bdellovibrio bacteriovorus (strain ATCC 15356 / DSM 50701 / NCIMB 9529 / HD100): rpoA (Q6MJ36), rpoB (Q6MJ09), rpoC (Q6MJ10), rpoZ (Q6MMQ7)
- Beijerinckia indica subsp. indica (strain ATCC 9039 / DSM 1715 / NCIMB 8712): rpoA (B2IF96), rpoC (B2IK56), rpoZ (B2IIA1)
- Beutenbergia cavernae (strain ATCC BAA-8 / DSM 12333 / CCUG 43141 / JCM 11478 / NBRC 16432 / NCIMB 13614 / HKI 0122): rpoA (C5C0G1), rpoC (C5C0K2), rpoZ (C5C692)
- Bifidobacterium adolescentis (strain ATCC 15703 / DSM 20083 / NCTC 11814 / E194a): rpoA (A1A095), rpoB (A1A317), rpoC (A1A316), rpoZ (A1A0T8)
- Bifidobacterium animalis subsp. lactis (strain AD011): rpoC (B8DWJ5), rpoZ (B8DTW7)
- Bifidobacterium longum (strain DJO10A): rpoB (B3DTE2), rpoC (B3DTE1), rpoZ (B3DRM7)
- Bifidobacterium longum (strain NCC 2705): rpoA (Q8G3Z3), rpoB (Q8G514), rpoC (Q8G515), rpoZ (Q8G3H3)
- Bifidobacterium longum subsp. infantis (strain ATCC 15697 / DSM 20088 / JCM 1222 / NCTC 11817 / S12): rpoB (B7GUG7), rpoZ (B7GUQ0)
- Bigelowiella natans (Pedinomonas minutissima) (Chlorarachnion sp. (strain CCMP621)): rpoA (Q06J39), rpoB (Q06J17), rpoC1 (Q06J18), rpoC2 (Q06J19)
- Blochmanniella floridana: rpoA (Q7VQC3), rpoB (Q7VRP7), rpoC (Q7VRP8)
- Blochmanniella pennsylvanica (strain BPEN): rpoA (Q493I4), rpoB (Q492B9), rpoC (Q492C0), rpoZ (Q491W4)
- Bordetella avium (strain 197N): rpoA (Q2L238), rpoB (Q2L2M3), rpoC (Q2L2L3), rpoZ (Q2L066)
- Bordetella bronchiseptica (strain ATCC BAA-588 / NCTC 13252 / RB50) (Alcaligenes bronchisepticus): rpoA (P0A4E6), rpoB (Q7WRD9), rpoC (Q7WRD8), rpoZ (Q7WI79)
- Bordetella parapertussis (strain 12822 / ATCC BAA-587 / NCTC 13253): rpoA (P0A4E7), rpoB (Q7W2G9), rpoC (Q7W2G8), rpoZ (Q7W6B1)
- Bordetella pertussis (strain Tohama I / ATCC BAA-589 / NCTC 13251): rpoA (P0A4E5), rpoB (Q7W0R9), rpoC (Q7W0R8), rpoZ (Q7VXZ4)
- Bordetella petrii (strain ATCC BAA-461 / DSM 12804 / CCUG 43448 / CIP 107267 / Se-1111R): rpoA (A9IHR6), rpoB (A9IJ25), rpoC (A9IJ22), rpoZ (A9ILJ1)
- Borrelia duttonii (strain Ly): rpoB (B5RLU9), rpoC (B5RLU8)
- Borrelia garinii subsp. bavariensis (strain ATCC BAA-2496 / DSM 23469 / PBi) (Borreliella bavariensis): rpoA (Q661B8), rpoB (Q661M9), rpoC (Q661N0)
- Borrelia hermsii (strain HS1 / DAH): rpoB (B2S092), rpoC (B2S091)
- Borrelia recurrentis (strain A1): rpoB (B5RRJ7), rpoC (B5RRJ6)
- Borrelia turicatae (strain 91E135): rpoB (A1QZH7), rpoC (A1QZH6)
- Borreliella afzelii (strain PKo) (Borrelia afzelii): rpoA (Q0SN05), rpoB (Q0SNB8), rpoC (Q0SNB9)
- Borreliella burgdorferi (strain ATCC 35210 / DSM 4680 / CIP 102532 / B31) (Borrelia burgdorferi): rpoA (O51455), rpoB (Q59191), rpoC (O51349)
- Borreliella burgdorferi (strain ZS7) (Borrelia burgdorferi): rpoB (B7J1W1), rpoC (B7J1W0)
- Bos taurus (Bovine): POLR2A (G3MZY8), POLR2B (A5PJW8), POLR3A (A4IF62)
- Brachypodium distachyon (Purple false brome) (Trachynia distachya): rpoC1 (B3TN43)
- Bradyrhizobium diazoefficiens (strain JCM 10833 / BCRC 13528 / IAM 13628 / NBRC 14792 / USDA 110): rpoA (Q89JA7), rpoB (Q89J74), rpoC (Q89J75), rpoZ (Q9RH70)
- Bradyrhizobium sp. (strain BTAi1 / ATCC BAA-1182): rpoA (A5ELK3), rpoB (A5ELN7), rpoC (A5ELN6), rpoZ (A5EKM2)
- Bradyrhizobium sp. (strain ORS 278): rpoA (A4YSL6), rpoB (A4YSI1), rpoC (A4YSI2), rpoZ (A4YWD3)
- Brevibacillus brevis (strain 47 / JCM 6285 / NBRC 100599): rpoA (C0ZIK7), rpoB (C0ZIH0), rpoZ (C0ZG01)
- Brochothrix thermosphacta (Microbacterium thermosphactum): rpoC (P77839)
- Bromus inermis (Smooth brome grass) (Bromopsis inermis): rpoA (P92220)
- Brucella abortus (strain 2308): rpoA (Q2YRU0), rpoB (Q2YM15), rpoC (Q2YM16), rpoZ (Q2YN12)
- Brucella abortus (strain S19): rpoA (B2S655), rpoB (B2S687), rpoC (B2S686), rpoZ (B2SAC9)
- Brucella abortus biovar 1 (strain 9-941): rpoA (Q57CT2), rpoB (Q57CP8), rpoC (Q57CP9), rpoZ (Q57E91)
- Brucella anthropi (strain ATCC 49188 / DSM 6882 / CCUG 24695 / JCM 21032 / LMG 3331 / NBRC 15819 / NCTC 12168 / Alc 37) (Ochrobactrum anthropi): rpoA (A6X0E2), rpoB (A6X0A9), rpoC (A6X0B0), rpoZ (A6X296)
- Brucella canis (strain ATCC 23365 / NCTC 10854 / RM-666): rpoA (A9M5M5), rpoB (A9M5R0), rpoC (A9M5Q8), rpoZ (A9MA26)
- Brucella melitensis biotype 1 (strain ATCC 23456 / CCUG 17765 / NCTC 10094 / 16M): rpoA (Q8YHL6), rpoB (Q8YHP8), rpoC (Q8YHP7), rpoZ (Q8YG64)
- Brucella melitensis biotype 2 (strain ATCC 23457): rpoA (C0RJH6), rpoB (C0RJL1), rpoC (C0RJK9), rpoZ (C0RHZ3)
- Brucella ovis (strain ATCC 25840 / 63/290 / NCTC 10512): rpoA (A5VQY2), rpoB (A5VR15), rpoC (A5VR14), rpoZ (A5VPI8)
- Brucella suis (strain ATCC 23445 / NCTC 10510): rpoA (B0CH07), rpoB (B0CH41), rpoC (B0CH40), rpoZ (B0CKX7)
- Brucella suis biovar 1 (strain 1330): rpoA (Q8G094), rpoB (Q8G069), rpoC (Q8G070), rpoZ (Q8G1Q6)
- Buchnera aphidicola subsp. Acyrthosiphon pisum (strain 5A): rpoB (B8D8J6)
- Buchnera aphidicola subsp. Acyrthosiphon pisum (strain APS) (Acyrthosiphon pisum symbiotic bacterium): rpoA (P57566), rpoB (P57146), rpoC (P57145)
- Buchnera aphidicola subsp. Acyrthosiphon pisum (strain Tuc7): rpoB (B8D6V0)
- Buchnera aphidicola subsp. Baizongia pistaciae (strain Bp): rpoA (P59455), rpoB (Q89B20), rpoC (Q89B21)
- Buchnera aphidicola subsp. Cinara cedri (strain Cc): rpoA (Q057C9), rpoB (Q058E5), rpoC (Q058E6)
- Buchnera aphidicola subsp. Schizaphis graminum (strain Sg): rpoA (O69232), rpoB (P41184), rpoC (P41185)
- Burkholderia ambifaria (strain ATCC BAA-244 / DSM 16087 / CCUG 44356 / LMG 19182 / AMMD) (Burkholderia cepacia (strain AMMD)): rpoA (Q0BJ20), rpoB (Q0BJ54), rpoC (Q0BJ53), rpoZ (Q0BHF4)
- Burkholderia ambifaria (strain MC40-6): rpoA (B1YRQ5), rpoB (B1YRC2), rpoC (B1YRC3), rpoZ (B1YUY0)
- Burkholderia cenocepacia (strain ATCC BAA-245 / DSM 16553 / LMG 16656 / NCTC 13227 / J2315 / CF5610) (Burkholderia cepacia (strain J2315)): rpoA (B4E5E6), rpoB (B4E5B2), rpoC (B4E5B3), rpoZ (B4EBP5)
- Burkholderia cenocepacia (strain HI2424): rpoA (A0K3Q1), rpoB (A0K3L7), rpoC (A0K3L8), rpoZ (A0K5H6)
- Burkholderia lata (strain ATCC 17760 / DSM 23089 / LMG 22485 / NCIMB 9086 / R18194 / 383): rpoA (Q39KE1), rpoB (Q39KH5), rpoC (Q39KH4), rpoZ (Q39IL1)
- Burkholderia mallei (strain ATCC 23344): rpoA (Q62GN1), rpoB (P0C151), rpoC (Q62GJ7), rpoZ (Q62I01)
- Burkholderia mallei (strain NCTC 10229): rpoA (A2S7K2), rpoB (A2S7G6), rpoC (A2S7G7), rpoZ (A2S9I5)
- Burkholderia mallei (strain NCTC 10247): rpoA (A3MRY0), rpoB (A3MRU5), rpoC (A3MRU6), rpoZ (A3MML1)
- Burkholderia mallei (strain SAVP1): rpoA (A1V877), rpoB (A1V8B2), rpoC (A1V8B1), rpoZ (A1V1Q6)
- Burkholderia multivorans (strain ATCC 17616 / 249): rpoA (A9ADL9), rpoB (A9ADI5), rpoC (A9ADI6), rpoZ (A9AEQ4)
- Burkholderia orbicola (strain AU 1054): rpoA (Q1BRX4), rpoB (Q1BRU0), rpoC (Q1BRU1), rpoZ (Q1BY72)
- Burkholderia orbicola (strain MC0-3): rpoA (B1JU48), rpoB (B1JU14), rpoC (B1JU15), rpoZ (B1JXM5)
- Burkholderia pseudomallei (strain 1106a): rpoA (A3P087), rpoB (A3P0C5), rpoC (A3P0C4), rpoZ (A3NY34)
- Burkholderia pseudomallei (strain 1710b): rpoA (Q3JMT9), rpoB (Q3JMQ3), rpoC (Q3JMQ4), rpoZ (Q3JPT0)
- Burkholderia pseudomallei (strain 668): rpoA (A3NEF3), rpoB (A3NEI7), rpoC (A3NEI6), rpoZ (A3NC92)
- Burkholderia pseudomallei (strain K96243): rpoA (Q63Q37), rpoB (Q63Q03), rpoC (Q63Q04), rpoZ (Q63RV8)
- Burkholderia thailandensis (strain ATCC 700388 / DSM 13276 / CCUG 48851 / CIP 106301 / E264): rpoA (Q2SU53), rpoB (Q2SU19), rpoC (Q2SU20), rpoZ (Q2SY71)
- Burkholderia vietnamiensis (strain G4 / LMG 22486) (Burkholderia cepacia (strain R1808)): rpoA (A4JAR6), rpoB (A4JAN2), rpoC (A4JAN3), rpoZ (A4JCC5)
- Buxus microphylla (Littleleaf boxwood) (Japanese boxwood): rpoA (A6MM68), rpoB (A6MM28), rpoC1 (A6MM27), rpoC2 (A6MM26)
- Caenorhabditis briggsae: ama-1 (P35074)
- Caenorhabditis elegans: rpoa-2 (Q27493), ama-1 (P16356), rpb-2 (Q10578)
- Caldanaerobacter subterraneus subsp. tengcongensis (strain DSM 15242 / JCM 11007 / NBRC 100824 / MB4) (Thermoanaerobacter tengcongensis): rpoA (Q8R7Y2), rpoB (Q8R7U6), rpoC (Q8R7U7), rpoZ (Q8R9S7)
- Caldicellulosiruptor bescii (strain ATCC BAA-1888 / DSM 6725 / KCTC 15123 / Z-1320) (Anaerocellum thermophilum): rpoA (B9MKF3), rpoB (B9MQG5)
- Caldicellulosiruptor saccharolyticus (strain ATCC 43494 / DSM 8903 / Tp8T 6331): rpoA (A4XLQ2), rpoB (A4XI30), rpoC (A4XI31)
- Caldivirga maquilingensis (strain ATCC 700844 / DSM 13496 / JCM 10307 / IC-167): rpo10 (A8M9S4)
- Calycanthus floridus var. glaucus (Eastern sweetshrub) (Calycanthus fertilis var. ferax): rpoA (Q7YJU6), rpoB (Q7YJX8), rpoC1 (Q7YJX9), rpoC2 (Q7YJY0)
- Camelpox virus (strain CMS): RPO132 (Q775Q3)
- Camelpox virus (strain M-96): RPO132 (Q8V2N1)
- Campylobacter concisus (strain 13826): rpoA (A7ZFY7), rpoZ (A7ZEY3)
- Campylobacter curvus (strain 525.92): rpoA (A7H0Y9), rpoZ (A7GXE4)
- Campylobacter fetus subsp. fetus (strain 82-40): rpoA (A0RM36), rpoB (A0RQI5), rpoC (A0RQI4)
- Campylobacter hominis (strain ATCC BAA-381 / DSM 21671 / CCUG 45161 / LMG 19568 / NCTC 13146 / CH001A): rpoA (A7HZX1)
- Campylobacter jejuni (strain RM1221): rpoA (Q5HSJ6), rpoB (Q5HVY9), rpoC (Q5HVY8), rpoZ (Q5HTJ0)
- Campylobacter jejuni subsp. doylei (strain ATCC BAA-1458 / RM4099 / 269.97): rpoA (A7H5U5), rpoZ (A7H2A7)
- Campylobacter jejuni subsp. jejuni serotype O:2 (strain ATCC 700819 / NCTC 11168): rpoA (Q9PM80), rpoB (Q46124), rpoC (Q9PI30), rpoZ (Q9PN25)
- Campylobacter jejuni subsp. jejuni serotype O:23/36 (strain 81-176): rpoA (A1W1J7), rpoB (A1VYJ4), rpoC (A1VYJ5), rpoZ (A1W0Q8)
- Campylobacter jejuni subsp. jejuni serotype O:6 (strain 81116 / NCTC 11828): rpoA (A8FNQ7), rpoB (A8FKR3), rpoC (A8FKR4), rpoZ (A8FMX9)
- Campylobacter lari (strain RM2100 / D67 / ATCC BAA-1060): rpoB (B9KFG7), rpoC (B9KFG8), rpoZ (B9KFW0)
- Candida glabrata (strain ATCC 2001 / BCRC 20586 / JCM 3761 / NBRC 0622 / NRRL Y-65 / CBS 138) (Yeast) (Nakaseomyces glabratus): RPB2 (Q6FLD5)
- Capsella bursa-pastoris (Shepherd's purse) (Thlaspi bursa-pastoris): rpoA (A4QKM4), rpoB (A4QKI4), rpoC1 (A4QKI3), rpoC2 (A4QKI2)
- Carboxydothermus hydrogenoformans (strain ATCC BAA-161 / DSM 6008 / Z-2901): rpoA (Q3A9U4), rpoB (Q3A9Q7), rpoC (Q3A9Q8), rpoZ (Q3AC15)
- Carica papaya (Papaya): rpoC1 (B1A926), rpoC2 (B1A925)
- Carsonella ruddii (strain PV): rpoA (Q05FK5), rpoB (Q05FH8), rpoC (Q05FH9)
- Caulobacter sp. (strain K31): rpoA (B0T2E6), rpoB (B0SUP7), rpoC (B0SUP8), rpoZ (B0T3H0)
- Caulobacter vibrioides (strain ATCC 19089 / CIP 103742 / CB 15) (Caulobacter crescentus): rpoA (Q9A8S9), rpoB (Q9AAU2), rpoC (Q9AAU1), rpoZ (P58066)
- Caulobacter vibrioides (strain NA1000 / CB15N) (Caulobacter crescentus): rpoA (B8H4F8), rpoB (B8GZW7), rpoZ (B8H618)
- Cellvibrio japonicus (strain Ueda107) (Pseudomonas fluorescens subsp. cellulosa): rpoA (B3PK62), rpoB (B3PK30), rpoC (B3PK31)
- Ceratophyllum demersum (Rigid hornwort) (Coontail): rpoA (A8SED5), rpoB (A8SE86), rpoC1 (A8SE82), rpoC2 (A8SE78)
- Cereibacter sphaeroides (strain ATCC 17023 / DSM 158 / JCM 6121 / CCUG 31486 / LMG 2827 / NBRC 12203 / NCIMB 8253 / ATH 2.4.1.) (Rhodobacter sphaeroides): rpoA (Q3J5P8), rpoB (Q3J5T0), rpoC (Q3J5S9), rpoZ (Q3J5W7)
- Cereibacter sphaeroides (strain ATCC 17025 / ATH 2.4.3) (Rhodobacter sphaeroides): rpoA (A4WVI4), rpoB (A4WVL6), rpoC (A4WVL5), rpoZ (A4WVQ1)
- Cereibacter sphaeroides (strain ATCC 17029 / ATH 2.4.9) (Rhodobacter sphaeroides): rpoA (A3PGN5), rpoB1 (A3PGI9), rpoC1 (A3PGJ0), rpoZ (A3PGF2)
- Cereibacter sphaeroides (strain KD131 / KCTC 12085) (Rhodobacter sphaeroides): rpoA (B9KLB5), rpoB (B9KL83), rpoZ (B9KSA1)
- Chaetosphaeridium globosum (Charophycean green alga) (Herposteiron globosum): rpoA (Q8M9V7), rpoB (Q8MA12), rpoC1 (Q8MA11), rpoC2 (Q8MA10)
- Chara vulgaris (Common stonewort): rpoA (Q1ACG7), rpoB (Q1ACN6), rpoC1 (Q1ACN5), rpoC2 (Q1ACN4)
- Chelativorans sp. (strain BNC1): rpoA (Q11HS6), rpoB (Q11HB3), rpoC (Q11HB4), rpoZ (Q11JT3)
- Chlamydia abortus (strain DSM 27085 / S26/3) (Chlamydophila abortus): rpoA (Q5L6Z9), rpoB (Q5L5I3), rpoC (Q5L5I4)
- Chlamydia caviae (strain ATCC VR-813 / DSM 19441 / 03DC25 / GPIC) (Chlamydophila caviae): rpoA (Q824N1), rpoB (Q822J1), rpoC (Q822J2)
- Chlamydia felis (strain Fe/C-56) (Chlamydophila felis): rpoA (Q252X4), rpoB (Q255E6), rpoC (Q255E5)
- Chlamydia muridarum (strain MoPn / Nigg): rpoA (Q9PJN4), rpoB (P56869), rpoC (Q9PK79)
- Chlamydia pneumoniae (Chlamydophila pneumoniae): rpoA (Q9Z7S8), rpoB (Q9Z9A0), rpoC (Q9Z999)
- Chlamydia trachomatis serovar A (strain ATCC VR-571B / DSM 19440 / HAR-13): rpoA (Q3KLJ0), rpoB (Q3KM47), rpoC (Q3KM48)
- Chlamydia trachomatis serovar D (strain ATCC VR-885 / DSM 19411 / UW-3/Cx): rpoA (P0CE08), rpoB (P0CE09), rpoC (O84316)
- Chlamydia trachomatis serovar L2 (strain ATCC VR-902B / DSM 19102 / 434/Bu): rpoA (B0B881), rpoB (B0B7N1), rpoC (B0B7N0)
- Chlamydia trachomatis serovar L2b (strain UCH-1/proctitis): rpoA (B0BCE6), rpoB (B0BBU6), rpoC (B0BBU5)
- Chlamydomonas reinhardtii (Chlamydomonas smithii): rpoC1A (Q8HUG9), rpoC1B (Q8HUH0), rpoA (Q8HUH2), rpoB1 (Q8HTL6), rpoB2 (Q8HTL7), rpoC2 (Q7PCJ6)
- Chloranthus spicatus (Chulantree) (Nigrina spicata): rpoA (A6MMF4), rpoB (A6MMB4), rpoC1 (A6MMB3), rpoC2 (A6MMB2)
- Chlorella vulgaris (Green alga): rpoA (P56298), rpoB (P56299), rpoC1 (P56300), rpoC2 (P12465)
- Chlorobaculum parvum (strain DSM 263 / NCIMB 8327) (Chlorobium vibrioforme subsp. thiosulfatophilum): rpoA (B3QR98), rpoC (B3QQS1)
- Chlorobaculum tepidum (strain ATCC 49652 / DSM 12025 / NBRC 103806 / TLS) (Chlorobium tepidum): rpoA (Q8KAJ8), rpoB (Q8KG15), rpoC (Q8KG14)
- Chlorobium chlorochromatii (strain CaD3): rpoA (Q3APK0), rpoB (Q3ATP5), rpoC (Q3ATP4)
- Chlorobium limicola (strain DSM 245 / NBRC 103803 / 6330): rpoA (B3EGW3), rpoC (B3EER3)
- Chlorobium luteolum (strain DSM 273 / BCRC 81028 / 2530) (Pelodictyon luteolum): rpoA (Q3B6D6), rpoB (Q3B1H7), rpoC (Q3B1H8)
- Chlorobium phaeobacteroides (strain BS1): rpoA (B3EP34), rpoC (B3EL62)
- Chlorobium phaeobacteroides (strain DSM 266 / SMG 266 / 2430): rpoA (A1BJ07), rpoB (A1BD23), rpoC (A1BD24)
- Chlorobium phaeovibrioides (strain DSM 265 / 1930) (Prosthecochloris vibrioformis (strain DSM 265)): rpoA (A4SCT6), rpoC (A4SGK5)
- Chloroflexus aggregans (strain MD-66 / DSM 9485): rpoB (B8G4U9), rpoC (B8G4U8)
- Chloroflexus aurantiacus (strain ATCC 29364 / DSM 637 / Y-400-fl): rpoB (B9LL91), rpoC (B9LL90)
- Chloroflexus aurantiacus (strain ATCC 29366 / DSM 635 / J-10-fl): rpoB (A9WH12), rpoC (A9WH11)
- Chloroherpeton thalassium (strain ATCC 35110 / GB-78): rpoA (B3QYF0), rpoC (B3QYL5)
- Chlorokybus atmophyticus (Soil alga): rpoA (A2CI44), rpoB (Q19V98), rpoC1 (Q19V99), rpoC2 (Q19VA0)
- Christiangramia forsetii (strain DSM 17595 / CGMCC 1.15422 / KT0803) (Gramella forsetii): rpoA (A0M573), rpoB (A0M3Y9), rpoC (A0M3Y8)
- Chromobacterium violaceum (strain ATCC 12472 / DSM 30191 / JCM 1249 / CCUG 213 / NBRC 12614 / NCIMB 9131 / NCTC 9757 / MK): rpoA (Q7NQH7), rpoB (Q7NQE6), rpoC (Q7NQE7), rpoZ (Q7NRL2)
- Chromohalobacter israelensis (strain ATCC BAA-138 / DSM 3043 / CIP 106854 / NCIMB 13768 / 1H11) (Chromohalobacter salexigens): rpoA (Q1R0F0), rpoB (Q1R0I2), rpoC (Q1R0I1), rpoZ (Q1QSI0)
- Citrifermentans bemidjiense (strain ATCC BAA-1014 / DSM 16622 / JCM 12645 / Bem) (Geobacter bemidjiensis): rpoB (B5EFP3), rpoC (B5EFP4), rpoZ (B5E9N7)
- Citrobacter koseri (strain ATCC BAA-895 / CDC 4225-83 / SGSC4696): rpoA (A8AQJ0), rpoB (A8AKT9), rpoC (A8AKT8), rpoZ (A8ARN6)
- Citrus sinensis (Sweet orange) (Citrus aurantium var. sinensis): rpoA (Q09ME5), rpoB (Q09MI6), rpoC1 (Q09MI7), rpoC2 (Q09MI8)
- Clavibacter michiganensis subsp. michiganensis (strain NCPPB 382): rpoA (A5CU80), rpoB (A5CUC7), rpoC (A5CUC6), rpoZ (A5CRX2)
- Clavibacter sepedonicus (Clavibacter michiganensis subsp. sepedonicus): rpoA (B0RB72), rpoB (B0RB25), rpoC (B0RB26), rpoZ (B0REV6)
- Claviceps purpurea (Ergot fungus) (Sphacelia segetum): P22372
- Clostridioides difficile (strain 630) (Peptoclostridium difficile): rpoA (Q18CI5), rpoB (Q18CF1), rpoC (Q18CF3), rpoZ (Q182S6)
- Clostridium acetobutylicum (strain ATCC 824 / DSM 792 / JCM 1419 / IAM 19013 / LMG 5710 / NBRC 13948 / NRRL B-527 / VKM B-1787 / 2291 / W): rpoA (Q97EK6), rpoB (Q97EG9), rpoC (Q97EH0), rpoZ (Q97IC9)
- Clostridium beijerinckii (strain ATCC 51743 / NCIMB 8052) (Clostridium acetobutylicum): rpoA (A6LPU0), rpoB (A6LPQ4), rpoC (A6LPQ5), rpoZ (A6LSJ4)
- Clostridium botulinum (strain 657 / Type Ba4): rpoA (C3KVM2), rpoB (C3KVQ9), rpoZ (C3L0L4)
- Clostridium botulinum (strain ATCC 19397 / Type A): rpoA (A7FZ44), rpoB (A7FZ77), rpoC (A7FZ76), rpoZ (A7FW79)
- Clostridium botulinum (strain Alaska E43 / Type E3): rpoA (B2UYD9), rpoB (B2UYA3), rpoC (B2UYA4), rpoZ (B2V4A8)
- Clostridium botulinum (strain Eklund 17B / Type B): rpoA (B2TIK4), rpoB (B2TIG8), rpoC (B2TIG9), rpoZ (B2THR8)
- Clostridium botulinum (strain Hall / ATCC 3502 / NCTC 13319 / Type A): rpoA (A5I7H7), rpoB (A5I7L4), rpoC (A5I7L3), rpoZ (A5I4U1)
- Clostridium botulinum (strain Kyoto / Type A2): rpoA (C1FMS2), rpoB (C1FMV9), rpoZ (C1FST3)
- Clostridium botulinum (strain Langeland / NCTC 10281 / Type F): rpoA (A7GJ45), rpoB (A7GJ82), rpoC (A7GJ81), rpoZ (A7GG99)
- Clostridium botulinum (strain Loch Maree / Type A3): rpoA (B1KSJ6), rpoB (B1KSN3), rpoC (B1KSN2), rpoZ (B1KX63)
- Clostridium botulinum (strain Okra / Type B1): rpoA (B1IGC5), rpoB (B1IGG2), rpoC (B1IGG1), rpoZ (B1IIM4)
- Clostridium kluyveri (strain ATCC 8527 / DSM 555 / NBRC 12016 / NCIMB 10680 / K1): rpoA (A5N4S5), rpoB (A5N4N9), rpoC (A5N4P0), rpoZ (A5N7X7)
- Clostridium kluyveri (strain NBRC 12016): rpoA (B9DYD7), rpoB (B9DYA1), rpoZ (B9E1D8)
- Clostridium novyi (strain NT): rpoA (A0PXX5), rpoB (A0PXT8), rpoC (A0PXT9), rpoZ (A0Q119)
- Clostridium perfringens (strain 13 / Type A): rpoA (P0C2E6), rpoB (P0C2E7), rpoC (P0C2E8), rpoZ (Q8XJK9)
- Clostridium perfringens (strain ATCC 13124 / DSM 756 / JCM 1290 / NCIMB 6125 / NCTC 8237 / Type A): rpoA (Q0TMS5), rpoB (Q0TMN8), rpoC (Q0TMN9), rpoZ (Q0TPK7)
- Clostridium perfringens (strain SM101 / Type A): rpoA (Q0SQH3), rpoB (Q0SQD6), rpoC (Q0SQD7), rpoZ (Q0SS74)
- Clostridium tetani (strain Massachusetts / E88): rpoA (Q890R0), rpoB (Q890N4), rpoC (Q890N5), rpoZ (P60332)
- Coffea arabica (Arabian coffee): rpoA (A0A367), rpoB (A0A327), rpoC1 (A0A326), rpoC2 (A0A325)
- Colwellia psychrerythraea (strain 34H / ATCC BAA-681) (Vibrio psychroerythus): rpoA (Q488Y8), rpoB (Q47UV9), rpoC (Q47UW0), rpoZ (Q47UB2)
- Corynebacterium aurimucosum (strain ATCC 700975 / DSM 44827 / CIP 107346 / CN-1) (Corynebacterium nigricans): rpoC (C3PKN2)
- Corynebacterium diphtheriae (strain ATCC 700971 / NCTC 13129 / Biotype gravis): rpoA (Q6NJ63), rpoB (P60280), rpoC (Q6NJF6), rpoZ (P60333)
- Corynebacterium efficiens (strain DSM 44549 / YS-314 / AJ 12310 / JCM 11189 / NBRC 100395): rpoA (Q8FS33), rpoB (Q8FS97), rpoC (Q8FS96), rpoZ (Q8FT46)
- Corynebacterium glutamicum (strain ATCC 13032 / DSM 20300 / JCM 1318 / BCRC 11384 / CCUG 27702 / LMG 3730 / NBRC 12168 / NCIMB 10025 / NRRL B-2784 / 534): rpoA (Q8NSV2), rpoB (Q8NT26), rpoC (Q8NT25), rpoZ (Q8NQ43)
- Corynebacterium glutamicum (strain R): rpoA (A4QBQ7), rpoB (A4QBG2), rpoC (A4QBG3)
- Corynebacterium jeikeium (strain K411): rpoA (Q4JTC2), rpoB (Q4JT32), rpoC (Q4JT33), rpoZ (Q4JVH5)
- Corynebacterium kroppenstedtii (strain DSM 44385 / JCM 11950 / CIP 105744 / CCUG 35717): rpoB (C4LL71), rpoC (C4LL70)
- Corynebacterium urealyticum (strain ATCC 43042 / DSM 7109): rpoB (B1VES1), rpoC (B1VES2), rpoZ (B1VDN5)
- Cowpox virus (strain Brighton Red) (CPV): RPO132 (P17474)
- Cowpox virus (strain GRI-90 / Grishak) (CPV): RPO132 (Q80DV1)
- Coxiella burnetii (strain CbuG_Q212) (Coxiella burnetii (strain Q212)): rpoA (B6J238), rpoB (B6J270), rpoZ (B6J202)
- Coxiella burnetii (strain CbuK_Q154) (Coxiella burnetii (strain Q154)): rpoA (B6J5F7), rpoZ (B6J5T7)
- Coxiella burnetii (strain Dugway 5J108-111): rpoA (A9KD06), rpoB (A9KD39), rpoC (A9KD37), rpoZ (A9KGR6)
- Coxiella burnetii (strain RSA 331 / Henzerling II): rpoA (A9NAZ5), rpoB (A9NAL4), rpoC (A9NAL6), rpoZ (A9NB36)
